Reaction: dTDP-beta-L-4-epi-vancosamine (MNXM11463) + devancosaminyl-vancomycin (MNXM1368152) = chloroorienticin B (MNXM1371149) + dTDP (MNXM152) + H(+) (MNXM1)
Mass and charge balanced.

The same reaction in each source database:
- MetaCyc: dTDP-beta-L-4-epi-vancosamine + devancosaminyl-vancomycin => chloroorienticin B + dTDP + H+
- ModelSEED: dTDP-L-epivancosamine + devancosaminyl-vancomycin = dTDP + 4-epi-balhimycin

Names: dTDP-epi-vancosaminyltransferase
EC numbers: 2.4.1.311 (dTDP-epi-vancosaminyltransferase)
Source identifiers: MetaCyc RXN-14838, ModelSEED rxn43059
MetaNetX MNXR196382
